EC 2.5.1.18: glutathione transferase (BRENDA) (part 21 of 27)

Protein in Spodoptera litura: common cutworm [Wu 2008]; tobacco cutworm, strain Ishihara [Hirowatari 2018]
Substrates and products in Spodoptera litura: glutathione + 1-chloro-2,4-dinitrobenzene -> S-(2,4-dinitrophenyl)-glutathione + HCl [Wu 2008]; glutathione + 1,2-epoxy-3-(4-nitrophenoxy)-propane -> ? [Hirowatari 2018]; glutathione + 1-chloro-2,4-dinitrobenzene -> S-(2,4-dinitrophenyl)glutathione + HCl [Hirowatari 2018]; glutathione + ethacrynic acid -> ? (highest activity) [Hirowatari 2018]; no activity with 4-nitrobenzyl chloride, 4-nitrophenethyl bromide, 4-hydroxynonenal, 4-nitrophenyl acetate, and H2O2 [Hirowatari 2018]
Activators (+) in Spodoptera litura: pyriproxifen (activity in the fat body of 0-day-old sixth instar larvae is significantly induced within 12 h of JHA (0.1 mg/larva) treatment) [Wu 2008]
Inhibitors (-) in Spodoptera litura: bendiocarb [Hirowatari 2018]; chlorfenapyr [Hirowatari 2018]; diazinon (in the presence of 1 mM diazinon, isoform GST7 shows 23% of its original activity , whereas the activity of isoform GST20 is decreased to about 50% of its original activity) [Hirowatari 2018]; permethrin [Hirowatari 2018]
Specific activity in Spodoptera litura: 0.19 µmol/min/mg (with 1-chloro-2,4-dinitrobenzene as substrate, isoform GST7, at pH 7.0, temperature not specified in the publication) [Hirowatari 2018]; 0.56 µmol/min/mg (with 1,2-epoxy-3-(4-nitrophenoxy)-propane as substrate, isoform GST7, at pH 7.0, temperature not specified in the publication) [Hirowatari 2018]; 0.63 µmol/min/mg (with 1,2-epoxy-3-(4-nitrophenoxy)-propane as substrate, isoform GST20, at pH 7.0, temperature not specified in the publication) [Hirowatari 2018]; 0.83 µmol/min/mg (with 1-chloro-2,4-dinitrobenzene as substrate, isoform GST20, at pH 7.0, temperature not specified in the publication) [Hirowatari 2018]; 1.3 µmol/min/mg (with ethacrynic acid as substrate, isoform GST7, at pH 7.0, temperature not specified in the publication) [Hirowatari 2018]; 1.8 µmol/min/mg (with ethacrynic acid as substrate, isoform GST20, at pH 7.0, temperature not specified in the publication) [Hirowatari 2018]
Source tissue in Spodoptera litura: fat body [Wu 2008]; larva [Hirowatari 2018]
Subunits in Spodoptera litura: x * 22281, isoform GST20, calculated from amino acid sequence [Hirowatari 2018]; x * 25942, isoform GST7, calculated from amino acid sequence [Hirowatari 2018]
pH optimum in Spodoptera litura: 8 [Wu 2008]; 7 [Hirowatari 2018]
pI in Spodoptera litura: 6.5 (isoform GST20, calculated from amino acid sequence) [Hirowatari 2018]; 8.7 (isoform GST7, calculated from amino acid sequence) [Hirowatari 2018]
pH stability in Spodoptera litura: 3-11 (after 24 h incubation, isoform GST7 retains more than 75% of its original activity in the range of pH 5.0-10.0. This pH range is narrower than that for isoform GST20 (which is 3.0-11.0)) [Hirowatari 2018]
Thermal stability in Spodoptera litura: 20-60 °C (isoform GST7 is stable at temperatures below 60°C for 30 min whereas isoform GST20 is stable at temperatures below 40°C for 30 min) [Hirowatari 2018]
Cloning in Spodoptera litura: expressed in Escherichia coli Rosetta (DE3) pLysS cells [Hirowatari 2018]
Purification in Spodoptera litura: Ni2+-affinity chromatography and Superdex S200 gel filtration [Hirowatari 2018]
Names used in Spodoptera litura: glutathione S-transferase [Wu 2008]; GST [Wu 2008, Hirowatari 2018]; epsilon-class glutathione S-transferase [Hirowatari 2018]; GST20 [Hirowatari 2018]; GST7 [Hirowatari 2018]

Protein in Plasmodium yoelii: subsp. nigeriensis, a rodent malarial parasite, propagated in Swiss albino mice [Ahmad 2007]; GST (Q7REH6) [Torres-Rivera 2008a, Ahmad 2008b]
Natural substrates and products in Plasmodium yoelii: the soluble enzyme is an essential detoxification enzyme in parasitic species [Ahmad 2007]
Substrates and products in Plasmodium yoelii: glutathione + 1-chloro-2,4-dinitrobenzene -> chloride + 2,4-dinitrophenyl-glutathione [Ahmad 2007]; glutathione + 1-chloro-2,4-dinitrobenzene -> S-(2,4-dinitrophenyl)glutathione + HCl [Torres-Rivera 2008a, Ahmad 2008b]
Inhibitors (-) in Plasmodium yoelii: hemin (noncompetitive, 86% inhibition at 0.0055 mM) [Ahmad 2007]; 2-methyl-1,4-naphthoquinone (3.9% to 43.2% inhibition at 0.025 mM to 0.2 mM) [Ahmad 2008b]; Cibacron blue (94.3% inhibition at 0.064 mM) [Ahmad 2008b]; protoporphyrin IX (31.3% to 85.6% inhibition at 0.00025 mM to 0.25 mM) [Ahmad 2008b]
Ki in Plasmodium yoelii: 0.004 mM for hemin (pH 6.5, 25°C) [Ahmad 2007]; 0.0004 mM for Cibacron blue [Ahmad 2008b]; 0.013 mM for protoporphyrin IX [Ahmad 2008b]; 0.08 mM for 2-methyl-1,4-naphthoquinone [Ahmad 2008b]
KM in Plasmodium yoelii: 0.2 mM for glutathione (pH 6.5, 25°C) [Ahmad 2007]; 3.3 mM for 1-chloro-2,4-dinitrobenzene (pH 6.5, 25°C) [Ahmad 2007]; 0.2 mM for glutathione [Torres-Rivera 2008a]; 3.3 mM for 1-chloro-2,4-dinitrobenzene [Torres-Rivera 2008a]
Specific activity in Plasmodium yoelii: 0.78 µmol/min/mg (purified native enzyme) [Ahmad 2007]
Localisation in Plasmodium yoelii: cytosol [Ahmad 2007, Torres-Rivera 2008a, Ahmad 2008b]
Subunits in Plasmodium yoelii: monomer [Ahmad 2007]; homodimer (2 * 22000) [Torres-Rivera 2008a]
Molecular weight in Plasmodium yoelii: 22000 Da (2 * 22000) [Torres-Rivera 2008a]
pH optimum in Plasmodium yoelii: 8.2 [Ahmad 2007]
pH range in Plasmodium yoelii: 6-9.5 [Ahmad 2007]
Temperature optimum in Plasmodium yoelii: 25 °C (assay at) [Ahmad 2007]
Storage in Plasmodium yoelii: -20°C, purified enzyme, quite stable [Ahmad 2007]; -80°C, purified enzyme, long term storage, stable [Ahmad 2007]; 4°C, purified enzyme, a few days, complete loss of enzyme activity [Ahmad 2007]; unstable at room temperature [Ahmad 2007]
Purification in Plasmodium yoelii: native enzyme 9.9fold by subcellular fractionation, ammonium sulfate fractionation, glutathione affinity chromatography, and ultrafiltration [Ahmad 2007]
Names used in Plasmodium yoelii: glutathione-S-transferase [Ahmad 2007]; GST [Ahmad 2007, Torres-Rivera 2008a]; glutathione S-transferase [Torres-Rivera 2008a, Ahmad 2008b]; GST1 [Ahmad 2008b]

Protein in Clonorchis sinensis: GST (Q1L2C7) [Torres-Rivera 2008a]; Q25595 [Han 2013]
Substrates and products in Clonorchis sinensis: glutathione + 1-chloro-2,4-dinitrobenzene -> S-(2,4-dinitrophenyl)glutathione + HCl (best substrate) [Torres-Rivera 2008a]; glutathione + bromosulphthalein -> ? [Torres-Rivera 2008a]; glutathione + ethacrynic acid -> ? [Torres-Rivera 2008a]; glutathione + hexa-2,4-dienal -> ? [Torres-Rivera 2008a]; glutathione + trans-2-nonenal -> ? [Torres-Rivera 2008a]; glutathione + trans-4-phenyl-3-buten-2-one -> ? [Torres-Rivera 2008a]; 1,2-dichloro-4-nitrobenzene and 1,2-epoxy-3-(4-nitrophenoxy) propane are no substrates [Torres-Rivera 2008a]; 4-nitrobenzyl chloride + glutathione -> S-(4-nitrobenzyl)glutathione + HCl [Han 2013]; glutathione + 4-nitrobenzyl chloride -> chloride + S-(4-nitrobenzyl)-glutathione [Han 2013]
Metals and ions in Clonorchis sinensis: Zn2+ (contains zinc) [Han 2013]
Inhibitors (-) in Clonorchis sinensis: 1-Amino-4-{[4-({4-chloro-6-[(2-sulfophenyl)amino]-1,3,5-triazin-2-yl}amino)-3-sulfophenyl]amino}-9,10-dioxo-9,10-dihydro-2-anthracenesulfonic acid [Torres-Rivera 2008a]; albendazole [Torres-Rivera 2008a]; Bromosulphthalein [Torres-Rivera 2008a]; Triphenyltin chloride [Torres-Rivera 2008a]
IC50 in Clonorchis sinensis: 0.00007 mM for Cibacron blue 3GA [Torres-Rivera 2008a]; 0.00109 mM for Bromosulphthalein [Torres-Rivera 2008a]; 0.00172 mM for Triphenyltin chloride [Torres-Rivera 2008a]; 0.0275 mM for albendazole [Torres-Rivera 2008a]
KM in Clonorchis sinensis: 0.15 mM for 1-chloro-2,4-dinitrobenzene [Torres-Rivera 2008a]
Variants in Clonorchis sinensis: D26H (inactive) [Han 2013]
Subunits in Clonorchis sinensis: homodimer (2 * 25100, gel filtration) [Torres-Rivera 2008a]; x * 26000, SDS-PAGE [Han 2013]
Molecular weight in Clonorchis sinensis: 25100 Da (2 * 25100, gel filtration) [Torres-Rivera 2008a]; 26000 Da (x * 26000, SDS-PAGE) [Han 2013]
pI in Clonorchis sinensis: 6.1 (isoelectric focusing) [Torres-Rivera 2008a]
Crystal structure in Clonorchis sinensis: in complex with glutathione, vapor diffusion method, using 0.1 M MES pH 6.5, 5 mM zinc sulfate, and 10% (w/v) PEG MME 550, or 0.1 M Tris pH 8.5, 5 mM zinc sulfate, and 2.0 M ammonium sulfate [Han 2013]
Cloning in Clonorchis sinensis: expressed in Escherichia coli BL21(DE3) cells [Han 2013]
Purification in Clonorchis sinensis: GSH affinity column chromatography and Superdex 75 gel filtration [Han 2013]
Names used in Clonorchis sinensis: glutathione S-transferase [Torres-Rivera 2008a]; GST [Torres-Rivera 2008a, Han 2013]; glutathione-S-transferase [Han 2013]

Protein in Trachemys scripta elegans: studied in [Willmore 2005]
Substrates and products in Trachemys scripta elegans: 1-chloro-2,4-dinitrobenzene + GSH -> S-(2,4-dinitrophenyl)glutathione + HCl [Willmore 2005]; cumene hydroperoxide + GSH -> ? [Willmore 2005]
Inhibitors (-) in Trachemys scripta elegans: Cibacron blue (IC50: 0.048 mM for homodimeric enzyme, IC50: 0.0084 mM for heterodimeric enzyme) [Willmore 2005]; GSSG (IC50: 2.0 mM for homodimeric enzyme, IC50: 2.6 mM for heterodimeric enzyme) [Willmore 2005]; iodoacetamide (IC50: 40 mM for homodimeric enzyme, 8.7 mM for heterodimeric enzyme) [Willmore 2005]; KCl (IC50: 0.33 M for homodimeric enzyme, IC50: 0.18 M for heterodimeric enzyme) [Willmore 2005]; NaCl (IC50: 0.332 M for homodimeric enzyme, IC50: 0.17 M for heterodimeric enzyme) [Willmore 2005]; NH4Cl (IC50: 0.2 M for homodimeric enzyme, IC50: 0.12 M for heterodimeric enzyme) [Willmore 2005]; Rose bengal (IC50: 0.00031 mM for homodimeric enzyme, IC50: 0.00047 mM for heterodimeric enzyme) [Willmore 2005]; S-hexylglutathione (IC50: 0.00031 mM for homodimeric enzyme, IC50: 0.00039 mM for heterodimeric enzyme) [Willmore 2005]
IC50 in Trachemys scripta elegans: 0.00039 mM for S-hexylglutathione (IC50: 0.00031 mM for homodimeric enzyme, IC50: 0.00039 mM for heterodimeric enzyme) [Willmore 2005]; 0.00047 mM for Rose bengal (IC50: 0.00031 mM for homodimeric enzyme, IC50: 0.00047 mM for heterodimeric enzyme) [Willmore 2005]; 0.0084 mM for Cibacron blue (IC50: 0.048 mM for homodimeric enzyme, IC50: 0.0084 mM for heterodimeric enzyme) [Willmore 2005]; 2.6 mM for GSSG (IC50: 2.0 mM for homodimeric enzyme, IC50: 2.6 mM for heterodimeric enzyme) [Willmore 2005]; 40 mM for iodoacetamide (IC50: 40 mM for homodimeric enzyme, 8.7 mM for heterodimeric enzyme) [Willmore 2005]; 120 mM for NH4Cl (IC50: 0.12 M for heterodimeric enzyme) [Willmore 2005]; 170 mM for NaCl (IC50: 0.17 M for heterodimeric enzyme) [Willmore 2005]; 180 mM for KCl (IC50: 0.18 M for heterodimeric enzyme) [Willmore 2005]; 200 mM for NH4Cl (IC50: 0.2 M for homodimeric enzyme) [Willmore 2005]; 330 mM for KCl (IC50: 0.33 M for homodimeric enzyme) [Willmore 2005]; 332 mM for NaCl (IC50: 0.332 M for homodimeric enzyme) [Willmore 2005]
KM in Trachemys scripta elegans: 0.38 mM for GSH (homodimeric enzyme) [Willmore 2005]; 0.6 mM for GSH (heterodimeric enzyme) [Willmore 2005]
Source tissue in Trachemys scripta elegans: liver [Willmore 2005]
Subunits in Trachemys scripta elegans: dimer (1 * 32600 + 1 * 36800, enzyme occurs as homodimeric form and as heterodimeric form, SDS-PAGE) [Willmore 2005]; dimer (2 * 34000, enzyme occurs as homodimeric form and as heterodimeric form, SDS-PAGE) [Willmore 2005]
Molecular weight in Trachemys scripta elegans: 32600 Da (1 * 32600 + 1 * 36800, enzyme occurs as homodimeric form and as heterodimeric form, SDS-PAGE) [Willmore 2005]; 34000 Da (2 * 34000, enzyme occurs as homodimeric form and as heterodimeric form, SDS-PAGE) [Willmore 2005]; 36800 Da (1 * 32600 + 1 * 36800, enzyme occurs as homodimeric form and as heterodimeric form, SDS-PAGE) [Willmore 2005]
pH optimum in Trachemys scripta elegans: 7.2 [Willmore 2005]
pH range in Trachemys scripta elegans: 6.3-7.4 (pH 6.3: about 70% of maximal activity, pH 7.4: about 40% of maximal activity) [Willmore 2005]

Protein in Haliotis discus: B6RB00, B6RB01, B6RB02 (B6RB00: isozyme GSTS1; disk abalone, subspecies Haliotis discus discus; B6RB01: isozyme GSTS2; disk abalone, subspecies Haliotis discus discus; B6RB02: isozyme GSTS3; disk abalone, subspecies Haliotis discus discus) [Wan 2008]
Substrates and products in Haliotis discus: glutathione + 1-chloro-2,4-dinitrobenzene -> S-(2,4-dinitrophenyl)glutathione + HCl [Wan 2008]; glutathione + ethacrynic acid -> ? [Wan 2008]; no activity with 1,2-dichloro-4-nitrobenzene, 4-nitrobenzyl chloride, and 4-nitrophenethyl bromide [Wan 2008]
Activators (+) in Haliotis discus: aroclor-1254 (induces expression of isozyme GSTS1, but not GSTS2 and GSTS3) [Wan 2008]; beta-naphthoflavone (induces expression of isozyme GSTS1, but not GSTS2 and GSTS3) [Wan 2008]; beta-naphthoflavone, aroclor-1254, and tributyltin chloride do not induce expression of isozyme GSTS2 [Wan 2008]; beta-naphthoflavone, aroclor-1254, and tributyltin chloride do not induce expression of isozyme GSTS3 [Wan 2008]
Specific activity in Haliotis discus: 0.17 µmol/min/mg (isozyme GSTS1, using 1-chloro-2,4-dinitrobenzene as a substrate, at 25°C) [Wan 2008]; 0.18 µmol/min/mg (isozyme GSTS1, using ethacrynic acid as a substrate, at 25°C) [Wan 2008]; 0.25 µmol/min/mg (isozyme GSTS2, using ethacrynic acid as a substrate, at 25°C) [Wan 2008]; 1.06 µmol/min/mg (isozyme GSTS2, using 1-chloro-2,4-dinitrobenzene as a substrate, at 25°C) [Wan 2008]
Source tissue in Haliotis discus: alimentary canal [Wan 2008]; eye [Wan 2008]; eyestalk [Wan 2008]; foot [Wan 2008]; gill [Wan 2008]; gonad [Wan 2008]
Molecular weight in Haliotis discus: 23000 Da (isozyme GSTS1, calculated from amino acid sequence) [Wan 2008]; 23000 Da (isozyme GSTS3, calculated from amino acid sequence) [Wan 2008]; 23100 Da (isozyme GSTS2, calculated from amino acid sequence) [Wan 2008]; 65000 Da (recombinant His-tagged enzyme, SDS-PAGE) [Wan 2008]
pH optimum in Haliotis discus: 8-9 (isozyme GSTS1) [Wan 2008]; 8-9 (isozyme GSTS2) [Wan 2008]
Temperature optimum in Haliotis discus: 20-45 °C (isozyme GSTS2) [Wan 2008]; 30-40 °C (isozyme GSTS1) [Wan 2008]
Cloning in Haliotis discus: expressed in Escherichia coli K12 (Tb1) cells as soluble fusion protein [Wan 2008]
Purification in Haliotis discus: maltose-affinity amylose column chromatography [Wan 2008]
Names used in Haliotis discus: GSTS1 (sigma class isozyme) [Wan 2008]; GSTS2 (sigma class isozyme) [Wan 2008]; GSTS3 (non-enzymatic GST) [Wan 2008]; sigma glutathione S-transferase [Wan 2008]

Protein in Schistocerca gregaria: studied in [Hamed 2019]
Substrates and products in Schistocerca gregaria: glutathione + 1,2-epoxy-3-(4-nitrophenoxy)propane -> ? [Hamed 2019]; glutathione + 1-chloro-2,4-dinitrobenzene -> chloride + 2,4-dinitrophenyl-glutathione [Hamed 2019]; glutathione + cumene hydroperoxide -> ? (114% activity compared to 1-chloro-2,4-dinitrobenzene) [Hamed 2019]; the enzyme has no detectable activity toward 1,2-dichloro-4-nitrobenzene, ethacrynic acid, bromosulfophthalein, 1,2-epoxy-3-(4-nitrophenoxy) propane, 4-nitrophenethyl bromide and styrene oxide [Hamed 2019]
Inhibitors (-) in Schistocerca gregaria: bromosulfophthalein [Hamed 2019]; Cibacron blue (most potent inhibitor) [Hamed 2019]; delphinidin chloride (strong inhibition) [Hamed 2019]; Ethacrynic acid [Hamed 2019]; not inhibited by 18alpha-glycyrrhetinic acid and cyanidin [Hamed 2019]; quercetin (strong inhibition) [Hamed 2019]; rutin [Hamed 2019]
IC50 in Schistocerca gregaria: 0.000189 mM for Cibacron blue (at pH 8.0 and 30°C) [Hamed 2019]; 0.00223 mM for quercetin (at pH 8.0 and 30°C) [Hamed 2019]; 0.00388 mM for delphinidin chloride (at pH 8.0 and 30°C) [Hamed 2019]; 0.0103 mM for rutin (at pH 8.0 and 30°C) [Hamed 2019]; 0.363 mM for bromosulfophthalein (at pH 8.0 and 30°C) [Hamed 2019]; 3.63 mM for Ethacrynic acid (at pH 8.0 and 30°C) [Hamed 2019]
KM in Schistocerca gregaria: 0.2 mM for 1-chloro-2,4-dinitrobenzene (at pH 8.0 and 30°C) [Hamed 2019]; 0.354 mM for glutathione (at pH 8.0 and 30°C) [Hamed 2019]
Specific activity in Schistocerca gregaria: 2.66 µmol/min/mg (crude extract, at pH 8.0 and 30°C) [Hamed 2019]; 42.8 µmol/min/mg (after 16.1fold purification, at pH 8.0 and 30°C) [Hamed 2019]
Source tissue in Schistocerca gregaria: fat body (highest enzyme activity in fat body) [Hamed 2019]; foregut [Hamed 2019]; hindgut [Hamed 2019]; midgut [Hamed 2019]
Subunits in Schistocerca gregaria: x * 24000, SDS-PAGE [Hamed 2019]; x * 23600, calculated from amino acid sequence [Hamed 2019]
pH optimum in Schistocerca gregaria: 8 (optimum at pH 8.0 followed by an approximately 70% decrease in enzymatic activity in alkaline pH values) [Hamed 2019]
Purification in Schistocerca gregaria: DEAE-Sepharose column chromatography and GSH-Sepharose column chromatography [Hamed 2019]
Names used in Schistocerca gregaria: glutathione S-transferase [Hamed 2019]; GST [Hamed 2019]

Protein in Hevea brasiliensis: rubber tree, 5 forms [Balabaskaran 1984]
Substrates and products in Hevea brasiliensis: glutathione + 1,2-dichloro-4-nitrobenzene -> ? [Balabaskaran 1984]; glutathione + 1-chloro-2,4-dinitrobenzene -> S-2,4-dinitrophenylglutathione + HCl [Balabaskaran 1984]; no substrate: bromosulfophthalein [Balabaskaran 1984]; no substrate: 4-nitrobenzyl chloride [Balabaskaran 1984]; no substrate: 1,2-epoxy-3-(4-nitrophenoxy)propane [Balabaskaran 1984]; no substrate: methyl iodide [Balabaskaran 1984]; RX + glutathione -> HX + R-S-glutathione (RX: R: aliphatic, aromatic or heterocyclic, X: sulfate, nitrite or halide, enzyme also catalyzes: the addition of aliphatic epoxides and arene oxides to glutathione, the reduction of polyol nitrate by glutathione to polyol and nitrite, certain isomerization reactions and disulfide interchange) [Balabaskaran 1984]
Inhibitors (-) in Hevea brasiliensis: 1-naphthol [Balabaskaran 1984]; 3,3',5,5'-tetrabromophenolphthalein [Balabaskaran 1984]; brassylic acid [Balabaskaran 1984]; Bromocresol green [Balabaskaran 1984]; bromothymol blue [Balabaskaran 1984]; chlorophenol red [Balabaskaran 1984]; eosin [Balabaskaran 1984]; fluorescein [Balabaskaran 1984]; Phenol red [Balabaskaran 1984]; Phenolphthalein [Balabaskaran 1984]; phthalein [Balabaskaran 1984]; Rose bengal [Balabaskaran 1984]; sulfophenolphthalein [Balabaskaran 1984]; sulfophthalein [Balabaskaran 1984]; undecanedioic acid [Balabaskaran 1984]; vitamin K [Balabaskaran 1984]
KM in Hevea brasiliensis: 0.033-0.045 mM for glutathione [Balabaskaran 1984]; 0.15-0.2 mM for 1-chloro-2,4-dinitrobenzene [Balabaskaran 1984]
Source tissue in Hevea brasiliensis: latex [Balabaskaran 1984]; liver [Balabaskaran 1984]
Molecular weight in Hevea brasiliensis: 50000 Da (gel filtration) [Balabaskaran 1984]
pH optimum in Hevea brasiliensis: 8.5-9.5 [Balabaskaran 1984]
Storage in Hevea brasiliensis: -20°C, 6 months [Balabaskaran 1984]

Protein in Novosphingobium aromaticivorans: Saro_2873 (Q2G4B4), Saro_2872 (Q2G4B5) (subunits BaeA and BaeB) [Kontur 2019]
Substrates and products in Novosphingobium aromaticivorans: glutathione + beta-(2-methoxyphenoxy)-gamma-hydroxypropiovanillone -> beta-(S)-hydroxypropiovanillonyl-glutathione + guaiacol (the enzyme stereospecifically cleaves the beta(R)-aryl ether bond of the di-aromatic compound beta-(2-methoxyphenoxy)-gamma-hydroxypropiovanillone) [Kontur 2019]
KM in Novosphingobium aromaticivorans: 0.02 mM for beta-(2-methoxyphenoxy)-gamma-hydroxypropiovanillone (wild type enzyme, at pH 8.0 and 30°C) [Kontur 2019]; 0.022 mM for beta-(2-methoxyphenoxy)-gamma-hydroxypropiovanillone (mutant enzyme S14A, at pH 8.0 and 30°C) [Kontur 2019]; 0.1 mM for beta-(2-methoxyphenoxy)-gamma-hydroxypropiovanillone (mutant enzyme S15A, at pH 8.0 and 30°C) [Kontur 2019]; 0.12 mM for beta-(2-methoxyphenoxy)-gamma-hydroxypropiovanillone (mutant enzyme S14A/S15A, at pH 8.0 and 30°C) [Kontur 2019]; 0.25 mM for beta-(2-methoxyphenoxy)-gamma-hydroxypropiovanillone (mutant enzyme N14A, at pH 8.0 and 30°C) [Kontur 2019]
kcat in Novosphingobium aromaticivorans: 0.14 s-1 for beta-(2-methoxyphenoxy)-gamma-hydroxypropiovanillone (mutant enzyme N14A, at pH 8.0 and 30°C) [Kontur 2019]; 2.4 s-1 for beta-(2-methoxyphenoxy)-gamma-hydroxypropiovanillone (mutant enzyme S15A, at pH 8.0 and 30°C) [Kontur 2019]; 2.8 s-1 for beta-(2-methoxyphenoxy)-gamma-hydroxypropiovanillone (mutant enzyme S14A, at pH 8.0 and 30°C) [Kontur 2019]; 2.8 s-1 for beta-(2-methoxyphenoxy)-gamma-hydroxypropiovanillone (mutant enzyme S14A/S15A, at pH 8.0 and 30°C) [Kontur 2019]; 2.9 s-1 for beta-(2-methoxyphenoxy)-gamma-hydroxypropiovanillone (wild type enzyme, at pH 8.0 and 30°C) [Kontur 2019]
kcat/KM in Novosphingobium aromaticivorans: 0.5 mM-1 s-1 for beta-(2-methoxyphenoxy)-gamma-hydroxypropiovanillone (mutant enzyme N14A, at pH 8.0 and 30°C) [Kontur 2019]; 23 mM-1 s-1 for beta-(2-methoxyphenoxy)-gamma-hydroxypropiovanillone (mutant enzyme S14A/S15A, at pH 8.0 and 30°C) [Kontur 2019]; 23 mM-1 s-1 for beta-(2-methoxyphenoxy)-gamma-hydroxypropiovanillone (mutant enzyme S15A, at pH 8.0 and 30°C) [Kontur 2019]; 130 mM-1 s-1 for beta-(2-methoxyphenoxy)-gamma-hydroxypropiovanillone (mutant enzyme S14A, at pH 8.0 and 30°C) [Kontur 2019]; 150 mM-1 s-1 for beta-(2-methoxyphenoxy)-gamma-hydroxypropiovanillone (wild type enzyme, at pH 8.0 and 30°C) [Kontur 2019]
Variants in Novosphingobium aromaticivorans: N14A (the mutant of subunit A has a kcat value about 20fold lower and a Km value about 12.5fold higher than that of the wild type enzyme) [Kontur 2019]; S14A (the mutant of subunit B has the same kcat and Km values as the wild type enzyme) [Kontur 2019]; S14A/S15A (the double mutant has a kcat value similar to that of the wild type enzyme and a Km value that is 5-6fold higher than that of the wild type enzyme) [Kontur 2019]; S15A (the mutant of subunit A has a kcat value similar to that of the wild type enzyme and a Km value that is 5-6fold higher than that of the wild type enzyme) [Kontur 2019]
Subunits in Novosphingobium aromaticivorans: heterodimer (1 * 29400 + 1 * 27000, SDS-PAGE) [Kontur 2019]
Molecular weight in Novosphingobium aromaticivorans: 59000 Da (gel filtration) [Kontur 2019]
Cloning in Novosphingobium aromaticivorans: expressed as His6-tagged protein in Escherichia coli BL21(DE3) cells [Kontur 2019]
Purification in Novosphingobium aromaticivorans: Ni-NTA column chromatography [Kontur 2019]
Names used in Novosphingobium aromaticivorans: BaeAB [Kontur 2019]; beta-etherase [Kontur 2019]; glutathione S-transferase [Kontur 2019]; GST [Kontur 2019]; Saro_2873/Saro_2872 [Kontur 2019]

Protein in Spinacia oleracea: studied in [Mano 2017]
Substrates and products in Spinacia oleracea: 1-chloro-2,4-dinitrobenzene + glutathione -> S-(2,4-dinitrophenyl)glutathione + HCl [Mano 2017]; 4-hydroxy-(E)-2-nonenal + glutathione -> ? [Mano 2017]; 4-nitrobenzyl chloride + glutathione -> S-(4-nitrobenzyl)glutathione + HCl [Mano 2017]; acrolein + glutathione -> ? [Mano 2017]; benzyl isothiocyanate + glutathione -> ? [Mano 2017]
KM in Spinacia oleracea: 0.0709 mM for glutathione (at pH 6.0 and 25°C) [Mano 2017]; 0.093 mM for acrolein (at pH 6.0 and 25°C) [Mano 2017]; 0.395 mM for 4-hydroxy-(E)-2-nonenal (at pH 6.0 and 25°C) [Mano 2017]
kcat in Spinacia oleracea: 0.0709 s-1 for glutathione (at pH 6.0 and 25°C) [Mano 2017]; 0.262 s-1 for 4-hydroxy-(E)-2-nonenal (at pH 6.0 and 25°C) [Mano 2017]; 1.15 s-1 for acrolein (at pH 6.0 and 25°C) [Mano 2017]
kcat/KM in Spinacia oleracea: 0.0709 mM-1 s-1 for glutathione (at pH 6.0 and 25°C) [Mano 2017]; 0.664 mM-1 s-1 for 4-hydroxy-(E)-2-nonenal (at pH 6.0 and 25°C) [Mano 2017]; 12.3 mM-1 s-1 for acrolein (at pH 6.0 and 25°C) [Mano 2017]
Specific activity in Spinacia oleracea: 0.01 µmol/min/mg (less than 0.01 micromol/min/mg with 0.1 mM 4-nitrobenzyl chloride as substrate, at pH 6.0 and 25°C) [Mano 2017]; 0.01 µmol/min/mg (less than 0.01 micromol/min/mg with 0.1 mM benzyl isothiocyanate as substrate, at pH 6.0 and 25°C) [Mano 2017]; 0.01 µmol/min/mg (less than 0.01 micromol/min/mg with 0.1 mM crotonaldehyde as substrate, at pH 6.0 and 25°C) [Mano 2017]; 0.07 µmol/min/mg (with 0.1 mM 4-hydroxy-(E)-2-nonenal as substrate, at pH 6.0 and 25°C) [Mano 2017]; 1.7 µmol/min/mg (with 0.1 mM acrolein as substrate, at pH 6.0 and 25°C) [Mano 2017]; 5.2 µmol/min/mg (with 0.1 mM 1-chloro-2,4-dinitrobenzene as substrate, at pH 6.0 and 25°C) [Mano 2017]
Function in Spinacia oleracea: metabolism (the enzyme keeps the acrolein level low in plant cells) [Mano 2017]
Source tissue in Spinacia oleracea: leaf [Mano 2017]
Subunits in Spinacia oleracea: x * 24000, SDS-PAGE [Mano 2017]
pI in Spinacia oleracea: 5.9 (isoelectric focusing) [Mano 2017]
Purification in Spinacia oleracea: GSTrap 4B column chromatography, HiTrap Q column chromatography, and DEAE-Sepharose column chromatography [Mano 2017]
Names used in Spinacia oleracea: GST [Mano 2017]; GST-Acr (isozyme) [Mano 2017]; RX:glutathione R-transferase [Mano 2017]

Protein in Hordeum vulgare: barley [Scalla 2002]; Q3MUP2 (isozyme SIGST; tau class isozyme SIGST) [Kunieda 2005]
Substrates and products in Hordeum vulgare: glutathione + 1-chloro-2,4-dinitrobenzene -> S-2,4-dinitrophenylglutathione + HCl [Scalla 2002]; glutathione + cumene hydroperoxide -> ? [Scalla 2002]; glutathione + fenoxaprop -> 4-hydroxyphenoxypropanoic acid + glutathione conjugate (herbicide) [Scalla 2002]; glutathione + fluorodifen -> 4-nitrophenol + 2-nitro-4-trifluoromethylphenol-glutathione [Scalla 2002]; glutathione + linoleic acid hydroperoxide -> ? [Scalla 2002]; glutathione + 1-chloro-2,4-dinitrobenzene -> chloride + 2,4-dinitrophenyl-glutathione [Kunieda 2005]
Activators (+) in Hordeum vulgare: the tau class isozyme SIGST is senescence-induced, overview [Kunieda 2005]
KM in Hordeum vulgare: 0.285 mM for glutathione (pH 8.3) [Kunieda 2005]; 0.293 mM for 1-chloro-2,4-dinitrobenzene (pH 8.3) [Kunieda 2005]
Specific activity in Hordeum vulgare: 6 µmol/min/mg (with 1-chloro-2,4-dinitrobenzene as substrate) [Scalla 2002]; 0.127-1.66 µmol/min/mg (purified enzyme) [Kunieda 2005]
Localisation in Hordeum vulgare: cytosol [Kunieda 2005]
Source tissue in Hordeum vulgare: leaf [Kunieda 2005]
Subunits in Hordeum vulgare: dimer (homodimer) [Scalla 2002]; dimer (2 * 26700, isozyme SIGST, SDS-PAGE) [Kunieda 2005]
Molecular weight in Hordeum vulgare: 26700 Da (2 * 26700, isozyme SIGST, SDS-PAGE) [Kunieda 2005]; 49000 Da (isozyme SIGST, gel filtration) [Kunieda 2005]
pH optimum in Hordeum vulgare: 8.3 (isozyme SIGST) [Kunieda 2005]
pH range in Hordeum vulgare: 5.5-9 (isozyme SIGST) [Kunieda 2005]
pI in Hordeum vulgare: 6.35 (sequence calculation) [Kunieda 2005]
Cloning in Hordeum vulgare: isozyme SIGST, DNA and amino acid sequence determination and analysis [Kunieda 2005]
Purification in Hordeum vulgare: most abundant inducible GST isoenzyme after treatment with safener [Scalla 2002]; native isozyme SIGST 19fold to homogeneity by ammonium sulfate fractionation, hydrophobic interaction and anion exchange chromatography, and gel filtration [Kunieda 2005]
Names used in Hordeum vulgare: glutathione S-transferase [Kunieda 2005]; GST [Kunieda 2005]; SIGST [Kunieda 2005]

Protein in Trichinella spiralis: isolate ISS534 [Cui 2015]
Substrates and products in Trichinella spiralis: 1-chloro-2,4-dinitrobenzene + glutathione -> S-(2,4-dinitrophenyl)glutathione + HCl [Cui 2015]
Metals and ions in Trichinella spiralis: not influenced by Mg2+ [Cui 2015]; Ni2+ (154.7% activity at 5 mM) [Cui 2015]
Activators (+) in Trichinella spiralis: dithiothreitol (153.6% activity at 10 mM) [Cui 2015]
Inhibitors (-) in Trichinella spiralis: Ca2+ (91.3% residual activity at 5 mM) [Cui 2015]; H2O2 (2.1% residual activity at 0.2% (v/v)) [Cui 2015]; K+ (93.7% residual activity at 5 mM) [Cui 2015]; Mn2+ (83.8% residual activity at 5 mM) [Cui 2015]; Na+ (81.7% residual activity at 5 mM) [Cui 2015]; SDS (12.7% residual activity at 10 mM) [Cui 2015]
KM in Trichinella spiralis: 0.123 mM for glutathione (at pH 6.5 and 25°C) [Cui 2015]; 0.457 mM for 1-chloro-2,4-dinitrobenzene (at pH 6.5 and 25°C) [Cui 2015]
kcat in Trichinella spiralis: 4.3 s-1 for glutathione (at pH 6.5 and 25°C) [Cui 2015]; 18 s-1 for 1-chloro-2,4-dinitrobenzene (at pH 6.5 and 25°C) [Cui 2015]
kcat/KM in Trichinella spiralis: 9.3 mM-1 s-1 for glutathione (at pH 6.5 and 25°C) [Cui 2015]; 146.3 mM-1 s-1 for 1-chloro-2,4-dinitrobenzene (at pH 6.5 and 25°C) [Cui 2015]
Source tissue in Trichinella spiralis: larva (intestinal infective larva and muscle larva) [Cui 2015]
Subunits in Trichinella spiralis: x * 24000, SDS-PAGE [Cui 2015]
Molecular weight in Trichinella spiralis: 24000 Da (x * 24000, SDS-PAGE) [Cui 2015]
pH optimum in Trichinella spiralis: 6.5 [Cui 2015]
pH range in Trichinella spiralis: 5.5-7 (about 30% activity at pH 5.5-6.0, about 70% activity at pH 7.0) [Cui 2015]
Temperature optimum in Trichinella spiralis: 40 °C [Cui 2015]
Temperature range in Trichinella spiralis: 20-60 °C (about 40% activity at 20°C, about 60% activity at 30°C, 100% activity at 40°C, about 60% activity at 50°C, about 40% activity at 60°C, about 20% activity at 70°C) [Cui 2015]
pI in Trichinella spiralis: 6 (calculated from amino acid sequence) [Cui 2015]
Thermal stability in Trichinella spiralis: 7.5-8 °C (the enzyme is inactivated after exposure of 30 min in buffer of pH 7.5-8.0) [Cui 2015]
Names used in Trichinella spiralis: glutathione S-transferase [Cui 2015]; GST [Cui 2015]

References:
[Balabaskaran 1984] Balabaskaran, S.; Muniandy, N. Glutathione S-transferase from Heva Brasiliensis (1984), Phytochemistry, 23, 251-256.
[Scalla 2002] Scalla, R.; Roulet, A. Cloning and characterization of a glutathione S-transferase induced by a herbicide safener in barley (Hordeum vulgare) (2002), Physiol. Plant., 116, 336-344.
[Willmore 2005] Willmore, W.G.; Storey, K.B. Purification and properties of the glutathione S-transferases from the anoxia-tolerant turtle,Trachemys scripta elegans (2005), FEBS J., 272, 3602-3614.
[Ahmad 2007] Ahmad, R.; Srivastava, A.K. Purification and biochemical characterization of cytosolic glutathione-S-transferase from malarial parasites Plasmodium yoelii (2007), Parasitol. Res., 100, 581-588.
[Kunieda 2005] Kunieda, T.; Fujiwara, T.; Amano, T.; Shioi, Y. Molecular cloning and characterization of a senescence-induced tau-class glutathione S-transferase from barley leaves (2005), Plant Cell Physiol., 46, 1540-1548.
[Torres-Rivera 2008a] Torres-Rivera, A.; Landa, A. Glutathione transferases from parasites: a biochemical view (2008), Acta Trop., 105, 99-112.
[Wu 2008] Wu, M.C.; Lu, K.H. Juvenile hormone induction of glutathione S-transferase activity in the larval fat body of the common cutworm, Spodoptera litura (Lepidoptera: Noctuidae) (2008), Arch. Insect Biochem. Physiol., 68, 232-240.
[Wan 2008] Wan, Q.; Whang, I.; Lee, J. Molecular cloning and characterization of three sigma glutathione S-transferases from disk abalone (Haliotis discus discus) (2008), Comp. Biochem. Physiol. B, 151, 257-267.
[Ahmad 2008b] Ahmad, R.; Srivastava, A.K. Inhibition of glutathione-S-transferase from Plasmodium yoelii by protoporphyrin IX, cibacron blue and menadione: implications and therapeutic benefits (2008), Parasitol. Res., 102, 805-807.
[Han 2013] Han, Y.H.; Hong, S.J.; Cheong, H.K.; Chung, Y.J. Crystal structures of 26kDa Clonorchis sinensis glutathione S-transferase reveal zinc binding and putative metal binding (2013), Biochem. Biophys. Res. Commun., 438, 457-461.
[Cui 2015] Cui, J.; Li, L.G.; Jiang, P.; Liu, R.D.; Yang, X.; Liu, L.N.; Liu, P.; Zhang, S.B.; Wang, Z.Q. Biochemical and functional characterization of the glutathione S-transferase from Trichinella spiralis (2015), Parasitol. Res., 114, 2007-2013.
[Mano 2017] Mano, J.; Ishibashi, A.; Muneuchi, H.; Morita, C.; Sakai, H.; Biswas, M.S.; Koeduka, T.; Kitajima, S. Acrolein-detoxifying isozymes of glutathione transferase in plants (2017), Planta, 245, 255-264 .
[Hirowatari 2018] Hirowatari, A.; Chen, Z.; Mita, K.; Yamamoto, K. Enzymatic characterization of two epsilon-class glutathione S-transferases of Spodoptera litura (2018), Arch. Insect Biochem. Physiol., 97, e21443 .
[Kontur 2019] Kontur, W.S.; Olmsted, C.N.; Yusko, L.M.; Niles, A.V.; Walters, K.A.; Beebe, E.T.; Vander Meulen, K.A.; Karlen, S.D.; Gall, D.L.; Noguera, D.R.; Donohue, T.J. A heterodimeric glutathione S-transferase that stereospecifically breaks lignins beta(R)-aryl ether bond reveals the diversity of bacterial beta-etherases (2019), J. Biol. Chem., 294, 1877-1890 .
[Hamed 2019] Hamed, R.; Maharem, T.; Guneidy, R.; Emam, M.; Abdel Karim, G. Purification of fat body glutathione S-transferase from the desert locust Schistocerca gregaria investigation of flavonoid inhibitory effects on enzyme activity (2019), Physiol. Entomol., 44, 187-199 .